Automatic matches of the figure's words to Homo sapiens gene names (unchecked): PIK3CA, ERBB2, KMT2C, ESR1, NF1, AKT1, TP53

Caption: Analysis of tumor phylogeny and clonal dynamics following CDK4/6i and anti-ER therapy revealed convergent (HER2 activation) and divergent (ER or PI3K/AKT/mTOR activation) paths to treatment resistance in tumors with distinct lineages (A, B). Evolutionary analysis, acquired genomic alterations to prior CDK4/6i, and treatment history is shown for patients with pre-CDK4/6i and post-CDK4/6i (trial baseline) biopsies. A shows convergent evolution of ERBB2 activation in two distinct co-existing tumor lineages (an activating clonal ERBB2L869R mutation and an acquired ERBB2 focal high amplification in 32_T1; an acquired activating high-clonality ERBB2L755S mutation in 32_BB1). B shows an increase in the clonality of an activating ESR1D538G mutation (from subclonal to clonal). C shows a case with two distinct co-existing tumor lineages in its post-CDK4/6i biopsies, each with clonal drivers mutations in divergent pathways (ER pathway with an activating clonal ESR1Y537S,L536P mutation in 22_T1; PI3K/AKT/mTOR pathway with an activating clonal MTORT1977R mutation in 22_BB1). Even though no pre-CDK4/6i biopsy was available for this patient, targeted panel data from other post-CDK4/6i biopsies confirmed the existence of these tumor lineages. In a patient’s tumor phylogenic tree, each subclone is associated with a branch and a color, and this color matches the color in the pie chart that quantifies the relative abundance of each subclone in the tumor. The number of mutations unique to each subclone and known oncogenic mutations are shown next to each branch. Data shown in the clinical vignettes includes the timing of treatments and biopsies, and selected clinical, genomic, and transcriptomic features. Time on treatment for CDK4/6i-containing therapies is included in the figure. Acquired genomic alterations (in A, B) or putatively acquired genomic alterations (in C) following CDK4/6i therapy are shown in red, together with their associated transcriptomic features
Paper: Exemestane plus everolimus and palbociclib in metastatic breast cancer: clinical response and genomic/transcriptomic determinants of resistance in a phase I/II trial. Jorge Gómez Tejeda Zañudo, et al. Nat Commun. 2024;15(NA). PMC10951222, F5
Pathway figure: Tumor evolutionary analysis and clinical vignettes for patients who derived clinical benefit from palbociclib, everolimus, and exemestane triplet therapy
